Calmodulin
KEGG compound C00391

Reactions
  n ATP + Calmodulin + n Ubiquitin <=> n AMP + n Diphosphate + (Ubiquitin)n-calmodulin (R05193)

Cross-references
  PubChem: 3681
